RNA synthesis and degradation

Organism: Bacillus subtilis 168
Source: SubtiWiki functional category

Genes and their functions:
- rpoA (BSU_01430): transcription
   product: RNA polymerase alpha subunit
   EC: 2.7.7.6
   reaction: ribonucleoside 5'-triphosphate + RNA(n) => diphosphate + RNA(n+1)(according to UniProt)
   essential: yes
- rpoB (BSU_01070): transcription
   product: RNA polymerase beta subunit
   EC: 2.7.7.6
   reaction: Nucleoside triphosphate + RNA(n) => diphosphate + RNA(n + 1) (according to UniProt)
   modification: phosphorylated on (Arg-312 OR Arg-313), Arg-539, (Arg-693 OR Arg-694), Arg-827, and Arg-1106 [PMID 22517742]
   localization: cytoplasm
   essential: yes
- rpoC (BSU_01080): transcription
   product: RNA polymerase beta' subunit
   EC: 2.7.7.6
   reaction: Nucleoside triphosphate + RNA(n) => diphosphate + RNA(n + 1) (according to UniProt)
   modification: phosphorylated on Arg-335 and Arg-803 [PMID 22517742]
   localization: colocalizes with the nucleoid [PMID 25092033]
   essential: yes
- rpoE (BSU_37160): transcription
   product: RNA polymerase delta subunit
   EC: 2.7.7.6
   reaction: binds to DNA immediately upstream of the promoter element at A-rich sequences on the abrB and rrnB1 promoters and facilitates open complex formation [PMID 26546673]; represses expression of spo0B [PMID 27679485]
   localization: closely associated with RNA polymerase involved in transcribing both mRNA and rRNA operons [PMID 20724389]
- rpoY (BSU_14540): control of RNA polymerase activity
   product: epsilon subunit of RNA polymerase
   localization: colocalizes with the nucleoid [PMID 25092033]
- yloH (BSU_15690): unknown
   product: omega subunit of RNA polymerase
   EC: 2.7.7.6
   reaction: ribonucleoside 5'-triphosphate + RNA(n) => diphosphate + RNA(n+1) (according to UniProt)
   localization: closely associated with RNA polymerase involved in transcribing both mRNA and rRNA operons [PMID 20724389]
- rsoA (BSU_33222): RNA polymerase sigma factor
   product: co-sigma factor (with sigO)
- sigA (BSU_25200): transcription
   product: RNA polymerase major sigma factor SigA
   modification: phosphorylated on Arg-365 [PMID 31221751]
   localization: cytoplasm [PMID 25313396]
   essential: yes
- sigB (BSU_04730): general stress response, biocontrol of fungal growth
   product: RNA polymerase sigma factor sigB
   effectors: sigB is activated during bacterial-fungal interaction (via rsbP) [PMID 30824454]
- sigD (BSU_16470): regulation of flagella, motility, chemotaxis and autolysis
   product: RNA polymerase sigma factor SigD
   effectors: interaction with flgM inhibits SigD activity [PMID 10207036]
- sigE (BSU_15320): transcription of sporulation genes (early mother cell)
   product: RNA polymerase sporulation mother cell-specific (early) sigma factor SigE
   reaction: RNA polymerase sigma factor, active in the mother cell
- sigF (BSU_23450): transcription of sporulation genes (early forespore)
   product: RNA polymerase forespore-specific (early) sigma factor SigF
- sigG (BSU_15330): transcription of sporulation genes (late forespore)
   product: RNA polymerase sporulation forespore-specific (late) sigma factor SigG
   effectors: csfB inhibits SigG activity [PMID 19497328]; the activity of sigG-containing RNA polymerase is modulated by ylyA [PMID 23678950]
- sigH (BSU_00980): transcription of early stationary phase genes (sporulation, competence)
   product: RNA polymerase sigma factor SigH
- sigI (BSU_13450): control of a class of heat shock genes
   product: RNA polymerase sigma factor SigI
   localization: information on binding sites can be found in the PRODORIC2 database
- sigK (BSU_25760): late mother cell-specific gene expression
   product: RNA polymerase sporulation-specific sigma factor(sigma-K) (5' part of the gene)
- sigKC (BSU_26390): late mother cell-specific gene expression
   product: RNA polymerase sporulation-specific sigma factor (SigK) (3' part of the interrupted sigK gene)
- sigL (BSU_34200): utilization of arginin, acetoin and fructose, required for cold adaptation
   product: RNA polymerase sigma-54 factor (sigma-L)
   reaction: Binding to promoters of the -12, -24 type
- sigM (BSU_09520): adaptation to inhibitors of peptidoglycan synthesis
   product: RNA polymerase ECF-type sigma factor sigM
   effectors: expression of csbB in the absence of yfhO causes constitutive activation of sigM [PMID 23632331]; shortage of available bactoprenol causes sigM activation [PMID 23632331]; antibiotics that block UndP recycling result in activation of SigM [PMID 38683856]; SigM is released from the YhdL-YhdK complex upon undecaprenyl-phosphate limitation [PMID 38683856]
- sigO (BSU_33230): RNA polymerase sigma factor
   product: co-sigma factor with rsoA
- sigV (BSU_27120): resistance to lytic enzymes
   product: RNA polymerase ECF-type sigma factor SigV
   effectors: activity is controlled by the interaction with rsiV, proteolytic degradation of rsiV releases active sigV [PMID 23687273]
- sigW (BSU_01730): adaptation to membrane-active compounds
   product: RNA polymerase ECF-type sigma factor SigW
   effectors: rsiW acts as antagonist of SigW (anti-SigW)
- sigX (BSU_23100): resistance to cationic antimcrobial peptides
   product: RNA polymerase ECF-type sigma factor SigX
   localization: cell membrane (according to UniProt)
- sigY (BSU_38700): maintenance of the SP prophage
   product: RNA polymerase ECF-type sigma factor SigY
- sigZ (BSU_26840): Transcription
   product: RNA polymerase ECF-type sigma factor SigZ
- xpf (BSU_12560): transcription of PBSX prophage genes
   product: PBSX prophage RNA polymerase sigma factor
- ylaC (BSU_14730): Transcription
   product: RNA polymerase ECF-type sigma factor YlaC
   effectors: ylaD acts as anti-sigma [PMID 16728958]
- cspD (BSU_21930): RNA chaperone
   product: cold shock protein
- greA (BSU_27320): transcription elongation
   product: transcription elongation factor
   reaction: resolves stalled RNA polymerase at promoter or promoter-proximal regions; required for repair of DNA lesions during growth [PMID 32041798]; promotes error-prone DNA repair during stress to promote genetic diversity [PMID 32041798]
   localization: uniformly distributed throughout the nucleoid [PMID 16707701, 21515770]
- helD (BSU_33450): transcription
   product: ATP-dependent transcription recycling factor
   EC: 3.6.4.12
   reaction: removes nucleic acids from the active site of RNA polymerase, and induces a large conformational change in the primary channel of RNA polymerase leading to removal and recycling of the stalled polymerase [PMID 33339820]
   localization: cytoplasm (according to UniProt)
- mfd (BSU_00550): promotes strand-specific DNA repair by displacing
   product: transcription-repair coupling factor
   EC: 3.6.4.-
   reaction: promotes strand-specific DNA repair by displacing RNA polymerase stalled at a nucleotide lesion and directing the (A)BC excinuclease to RNA damage site; is required for roadblock transcription repression by transcription factors with binding sites downstream of the promoter (as for ccpA [PMID 9535092] and codY [PMID 21699902]); required for the processing of genetic damage during sporulation [PMID 24118570]; required for repair of DNA lesions during growth [PMID 32041798]; promotes error-prone DNA repair during stress to promote genetic diversity [PMID 32041798]; couples transcription to nucleotide excision repair (NER) to eliminate DNA distorting lesions during sporulation [PMID 33510358]
   localization: cytoplasm (according to UniProt)
- nusA (BSU_16600): transcription
   product: transcription termination factor
   reaction: stimulates transcription termination at weak intrinsic terminators [PMID 27571753]
   localization: cytoplasm (according to UniProt)
   essential: yes
- nusB (BSU_24320): stable RNA transcription
   product: antitermination factor
- nusG (BSU_01010): transcription
   product: sequence-specific RNA polymerase termination factor
   reaction: binds to the non-template DNA within the paused transcription bubble [PMID 26742846]; shifts RNA polymerase to the posttranslocation register and induces pausing at 1,600 sites containing a consensus TTNTTT motif in the nontemplate DNA strand within the paused transcription bubble [PMID 32817529]; facilitate transcription termination at 88% of the 1400 identified intrinsic terminators [PMID 33835023]; stimulates a sequence-specific pause that assists in the completion of suboptimal terminator hairpins with weak terminal A-U and G-U base pairs at the bottom of the stem [PMID 33835023]
   localization: cytoplasm (according to UniProt)
- rho (BSU_37080): transcriptional termination
   product: transcriptional termination protein
   reaction: binds to RNA sites (rut sites) to facilitate transcription termination (see Table S4 of Delaleau et al. for a list of all 600 rut sites) [PMID 40808302]; prevents the formation of antiterminator-like RNA structures that could otherwise compete with the terminator hairpin [PMID 36154805]
- yonO (BSU_21040): transcription of late SP beta genes
   product: SP beta RNA polymerase
   reaction: ribonucleoside 5'-triphosphate + RNA(n) => diphosphate + RNA(n+1) (according to UniProt)
- cspB (BSU_09100): RNA chaperone
   product: major cold-shock protein
   localization: cytoplasm (according to Swiss-Prot), cytoplasma, colocalizes with the ribosomes [PMID 16352840]
- cspC (BSU_05120): RNA chaperone
   product: cold shock protein
   localization: cytoplasm (according to Swiss-Prot)
- cspD (BSU_21930): RNA chaperone
   product: cold shock protein
- fbpB (BSU_04530): RNA chaperone
   product: fur-regulated basic protein, acts as RNA chaperone for fsrA, response to iron limitation
- hfq (BSU_17340): unknown
   product: RNA chaperone
- spoVG (BSU_00490): cell division, control of sporulation initiation
   product: negative effector of asymetric septation
   modification: phosphorylation on (Ser-66 OR Ser-67 OR Thr-68) [PMID 17218307]
- cshA (BSU_04580): RNA helicase
   product: DEAD-box RNA helicase
   reaction: RNA helicase; required for ribosome assembly (biogenesis of the large subunit) [PMID 23175651]; unwind duplex RNA with or without overhangs [PMID 28238534]; ATP + H2O => ADP + H+ + phosphate (according to UniProt)
   localization: cytoplasma, colocalizes with the ribosomes [PMID 16352840, 27708634], may also associate with the cell membrane [PMID 20572937]
- cshB (BSU_25140): RNA helicase
   product: DEAD-box RNA helicase
   reaction: RNA helicase; required for ribosome assembly [PMID 23175651]; ATP + H2O => ADP + H+ + phosphate (according to UniProt)
   localization: cytoplasma, colocalizes with the ribosomes [PMID 16352840]
- deaD (BSU_39110): RNA helicase
   product: DEAD-box RNA helicase
   reaction: RNA helicase; ATP + H2O => ADP + H+ + phosphate (according to UniProt)
- yfmL (BSU_07430): RNA helicase
   product: DEAD-box RNA helicase
   reaction: RNA helicase; required for ribosome assembly [PMID 23175651]; ATP + H2O => ADP + H+ + phosphate (according to UniProt)
- kapD (BSU_31470): regulation of sporulation initiation
   product: 3'-exoribonuclease, inhibitor of the kinA pathway to sporulation
   reaction: RNA degradation, e.g. the sigK mRNA [PMID 39817517]
   localization: assembles onto the surface of the developing spore [PMID 39817517]; cytoplasm (Homogeneous) [PMID 16479537]
- nrnA (BSU_29250): processing of short RNA substrates
   product: oligoribonuclease (nanoRNase), 3,5-bisphosphate nucleotidase
   EC: 3.1.3.7
   reaction: oligoribonuclease (nanoRNAse), 3',5'-bisphosphate nucleotidase [PMID 17586819]; hydrolyzes oligo(deoxy)ribonucleotides in a 5' 3' direction [PMID 28894100, 21087930]; hydrolyzes nano-RNAs in a 3' 5' direction [PMID 28894100]; degradation of pGpG derived from c-di-GMP [PMID 30249708]; adenosine 3',5'-bisphosphate + H2O => AMP + phosphate (according to UniProt)
   cofactors: Mn2+ [PMID 28894100]
   localization: Cytoplasm (Homogeneous) [PMID 16479537]
- nrnB (BSU_18200): degradation of RNA oligonucleotides
   product: sporulation-specific 3′-5′ exonuclease
   reaction: degradation of RNA (both oligonucleotides and longer RNAs) (3′-5′ exonuclease activity) [PMID 37650646, 19553197]; degradation of pGpG derived from c-di-GMP [PMID 30249708]
- pnpA (BSU_16690): DNA repair, competence development, RNA degradation
   product: polynucleotide phosphorylase (PNPase)
   EC: 2.7.7.8
   reaction: 3'-5' exoribonuclease, RNase; PNPase degrades the trp mRNA from RNA-TRAP complex; degradation of the slrA mRNA from the 3' end, through the rho-dependent terminator [PMID 26857544]; involved in double-strand break (DSB) repair via homologous recombination (HR) or non-homologous end-joining (NHEJ) [PMID 21859751]; degrades ssDNA (3' - 5') (stimulated by recA, inhibited by ssbA) [PMID 21859751]; can polymerize ssDNA at a free 3' OH end, stimulated by recN [PMID 21859751]; phosphate + RNA(n+1) => ribonucleoside 5'-diphosphate + RNA(n) (according to UniProt)
   localization: cytoplasm (homogeneous) [PMID 27708634]
- rnjA (BSU_14530): RNA processing
   product: RNase J1
   reaction: endonuclease and 5'-3' exonuclease; degrades SR5 and  gapA RNAs [PMID 27449348]; degrades yflS mRNA [PMID 28436820]; resolves stalled transcription complexes by a “torpedo” mechanism, whereby RNase J1 degrades the nascent RNA and causes the transcription complex to disassemble upon collision with RNA polymerase [PMID 31840842]; maturation of bsrA and bsrB RNAs [PMID 37369528]
   effectors: initeraction with gapA-sr1 stimulates activity [PMID 27449348]; a NAD-cap stabilizes RNA against exonucleolytic attack by RNase J1 [PMID 30110644]
   localization: cytoplasm, colocalizes with the ribosomes [PMID 27708634]
- rnr (BSU_33610): nonspecific degradation of rRNA
   product: exoribonuclease RNase R (EC 3.1.-.-)
   reaction: 3'-5'-exoribonuclease; Exonucleolytic cleavage in the 3'- to 5'-direction to yield nucleoside 5'-phosphates (according to UniProt)
- rph (BSU_28370): 3-5 exoribonuclease
   product: RNase PH (EC 2.7.7.56)
   EC: 2.7.7.56
   reaction: major player in the exonucleolytic maturation of CCA-containing tRNA precursors [PMID 15983136]; responsible for endonucleolytic cleavage of scRNA (scr) [PMID 17576666]; phosphate + tRNA(n+1) => ribonucleoside 5'-diphosphate + tRNA(n) (according to UniProt)
- mrnC (BSU_00950): maturation of 23S rRNA
   product: RNase Mini-III
   effectors: rplC binding to the precursor 23S rRNA stimulates MrnC activity [PMID 19154332]
- ndoA (BSU_04660): unknown
   product: mRNA interferase
   reaction: specifically cleaves a five-base sequence, UACAU [PMID 21763692]
   effectors: the activity is inhibited by the interaction with ndoAI [PMID 17416361]
- rae1 (BSU_00970): ribosome-dependent mRNA decay
   product: A site endoribonuclease
   reaction: cleavage of mRNA upstream of stalled ribosomes [PMID 40902002]
- rnc (BSU_15930): processing and degradation of RNA molecules
   product: endoribonuclease III
   reaction: Endonucleolytic cleavage to 5'-phosphomonoester (according to UniProt); cleaves 16S rRNA 2 nts downstream of the 3' end [PMID 26883633]; cleaves both 5'- and 3'-sites of the small cytoplasmic RNA precursor (scr); degradation of txpA mRNA-FFCE5AD9E04E6D5F7970E89781C545E7DBDF45F0 RNA duplex (encoded on the Skin element) [PMID 23300471]; degradation of yonT mRNA-SR6 RNA duplex (encoded on the [[SP-beta prophage]]) [PMID 23300471]; degradation of the roxS-ytdI and roxS-sucC RNA duplexes [PMID 25643072]; cleaves RNA within long-range intramolecular structures [PMID 39883015]
   localization: cytoplasm (according to Swiss-Prot)
   essential: yes
- rnhB (BSU_16060): endonucleolytic cleavage of RNA in RNA-DNA hybrid molecules
   product: RNase HII
   EC: 3.1.26.4
   reaction: Endonucleolytic cleavage to 5'-phosphomonoester (according to UniProt); incises DNA-RNA duplexes at aingle rNMPs [PMID 29078353]; removal of single rNMPs incorporated into DNA by DNA polymerase during DNA replication  [PMID 23882084]
   cofactors: Mg2+, Mn2+ [PMID 29084857]
   localization: recruited to the replication forks [PMID 39195267]
- rnhC (BSU_28620): endonucleolytic cleavage of RNA in RNA-DNA hybrid molecules, processing of R-loops, maturation of Okazaki fragments
   product: Mn2+-dependent RNase HIII
   EC: 3.1.26.4
   reaction: maturation of Okazaki fragments (removal of RNA) (together with DNA polymerase I) [PMID 30670546]; Endonucleolytic cleavage to 5'-phosphomonoester (according to UniProt)
   cofactors: Mn2+ [PMID 29084857]
   localization: recruited to the replication forks [PMID 39195267]
- rnjB (BSU_16780): RNA processing and degradation
   product: RNase J2
   reaction: endoribonuclease, involved in processing of thrS mRNA
   localization: cytoplasm, colocalizes with the ribosomes [PMID 27708634]
- rnmV (BSU_00410): 5S ribosomal RNA maturation
   product: endoribonuclease M5
   reaction: Endonucleolytic cleavage of RNA, removing 21 and 42 nucleotides, respectively, from the 5'- and 3'-termini of a 5S-rRNA precursor (according to UniProt)
   cofactors: two Mg2+ ions [PMID 33541205]
   localization: cytoplasm (homogeneous) [PMID 16479537]
- rnpA (BSU_41050): cleavage of precursor sequences from the 5 ends of pre-tRNAs
   product: protein component of RNase P (substrate specificity)
   EC: 3.1.26.5
   reaction: Endonucleolytic cleavage of RNA, removing 5'-extranucleotides from tRNA precursor (according to UniProt); 5' end maturation of tmRNA [PMID 25402410]
   kinetics: KD (rnpA-rnpB interaction): 40 nM [PMID 15337847]
   essential: yes
- rny (BSU_16960): RNA processing and degradation
   product: RNase Y
   EC: 3.1.4.16
   reaction: processing, maturation and degradation of mRNAs, see RNase Y targets; RNase Y cleaves S-box mgtE riboswitch RNAs in vivo and in vitro [PMID 19779461]; preference for 5' monophosphorylated substrate in vitro [PMID 19779461]; endonucleolytic cleavage [PMID 19779461]; required for the processing of the gapA operon mRNA [PMID 19193632]; cleavage activity appears sensitive to downstream secondary structure [PMID 19779461]; RNase Y initiates the degradation of rpsO mRNA [PMID 20418391]; RNase Y is responsible for the degradation of 23S rRNA, 16S rRNA, and mRNAs in aging spores [PMID 22209493]; RNase Y cleaves the leader of the cwlO mRNA at a stem-loop structure [PMID 24163346]; 3' end maturation of RNase P RNA and scRNA [PMID 25402410]
   cofactors: requires Mg2+, which can be replaced by Zn2+ or Mn2+ ions, [PMID 19779461]
   effectors: appears sensitive to downstream secondary structure [PMID 19779461]; interaction of RNase Y with the complex of ricA-ricF-ricT stimulates the degradation and maturation of several polycistronic mRNAs [PMID 29794222, 26434553]; interaction of RNase Y with the complex of eno and SR7P stimulates the degradation and maturation of several target RNAs [PMID 32752915]
   localization: cell membrane, single-pass membrane protein [PMID 18763711, 17005971, 19820159, 27708634, 32071272, 34417617]; forms foci at the site of septation [PMID 23060960]
- rnz (BSU_23840): processing of CCA-less tRNA precursors
   product: endoribonuclease Z
   EC: 3.1.26.11
   reaction: Endonucleolytic cleavage of RNA, removing extra 3' nucleotides from tRNA precursor, generating 3' termini of tRNAs. A 3'-hydroxy group is left at the tRNA terminus and a 5'-phosphoryl group is left at the trailer molecule (according to UniProt); 3' end maturation of tmRNA [PMID 25402410]
   essential: yes
- yloC (BSU_15660): unknown
   product: endoribonuclease YloC
   reaction: cleavage of single-stranded RNA, preferentially at U residues [PMID 34815358]
   cofactors: Mn2+ [PMID 34815358]
- yqfG (BSU_25320): 16S rRNA maturation
   product: RNase M16
   reaction: maturation of the 3' end of 16S rRNA [PMID 29873764]
   localization: cytoplasm (according to UniProt)
   essential: yes
- yurI (BSU_32540): extracellular RNA degradation
   product: extracellular RNase Bsn
   localization: extracellular (signal peptide) [PMID 18957862]
- nahA (BSU_34780): initiation of RNA degradation
   product: RNA pyrophosphohydrolase
   reaction: converts primary transcripts to 5’-monophospate RNA [PMID 31740579]; prefers G-initiating  RNAs  and required at least one unpaired nucleotide at the 5’-end  of  its  substrates, with  the  5’-terminal nucleotide determining whether primarily ortho- or pyrophosphate is released [PMID 31740579]
   cofactors: Mn2+ [PMID 31740579]
- rppH (BSU_30630): DNA repair, RNA degradation
   product: 8-oxo-dGTPase (antimutator), RNA pyrophosphohydrolase
   reaction: removal of pyrophosphate from the 5' end of mRNAs to make RNA accessible for degradation by RNases [PMID 21925382]; RppH requires at least two unpaired nucleotides at the 5' end of its RNA substrates and prefers three or more. The second of these 5'-terminal nucleotides must be G, whereas a less strict preference for a purine is evident at the third position, and A is slightly favored over G at the first position [PMID 23610425, 23610407]; decapping of NAD-capped RNAs [PMID 30110644]; 8-oxo-dGTP + H2O => 8-oxo-dGMP + diphosphate + H+ (according to UniProt)
- rimM (BSU_16020): maturation of 16S rRNA
   product: 16S rRNA processing protein, RNase
   localization: cytoplasm (according to Swiss-Prot)
- rnpB (BSU_misc_RNA_35): cleavage of precursor sequences from the 5 ends of pre-tRNAs
   product: RNA component of ribonuclease P (RNase P) (catalytic subunit, ribozyme)
   reaction: processing of tRNAs; Effectors of RNA activity; rnpM [PMID 38050972]; additional information; KD (rnpA-rnpB interaction): 40 nM [PMID 15337847]; KD (rnpM-rnpB interaction): 460 pM [PMID 38050972]
   essential: yes
- SR7P (new_3036310_3036529_c): control of rpsD expression, control of RNase Y activity
   product: antisense RNA to rpsD, regulatory protein
   reaction: control of rpsD expression, acts as antisense RNA [PMID 26115952]
- eno (BSU_33900): enzyme in glycolysis/ gluconeogenesis
   product: enolase
   EC: 4.2.1.11
   reaction: (2R)-2-phosphoglycerate => H2O + PEP (according to UniProt)
   cofactors: Mg2+
   effectors: Inhibited by EDTA [PMID 25885]
   kinetics: reversible Michaelis-Menten [PMID 25885]
   modification: phosphorylation on Thr-141 AND Ser-259 AND Tyr-281 AND Ser-325 [PMID 17218307, 16493705, 17726680]
   localization: cytoplasm [PMID 16479537, 27708634]; membrane associated [PMID 18763711]; aggregates at the cel poles of some cells [PMID 29439991]; exported, this requires a long, unbent helix (from A108 to L126) [PMID 15003462, 21856851]
- ricA (BSU_17020): control of RNase Y activity, see Targets of the Y complex
   product: subunit of the regulatory iron-sulfur containing ricA-ricF-ricT complex
   reaction: the ricA-ricF-ricT complex acts as specificity factor for RNase Y-dependent processing of polycistronic mRNAs, see Targets of the Y complex [PMID 29794222]; the ricA-ricF-ricT complex stimulates spo0A phosphorylation in the phosphorelay [PMID 27501195]
   cofactors: one 4Fe-4S cluster (contributes to the co-ordination of the cluster (with ricF and ricT)) [PMID 31530674]
   localization: cytoplasm [PMID 35326384, 27501195]
- ricF (BSU_14990): control of RNase Y activity, see Targets of the Y complex
   product: subunit of the regulatory iron-sulfur containing ricA-ricF-ricT complex
   reaction: the ricA-ricF-ricT complex acts as specificity factor for RNase Y-dependent processing of polycistronic mRNAs, see Targets of the Y complex [PMID 29794222]; the ricA-ricF-ricT complex stimulates spo0A phosphorylation in the phosphorelay [PMID 27501195]
   cofactors: one 4Fe-4S cluster (contributes to the co-ordination of the cluster (with ricA and ricT)) [PMID 31530674]
   localization: cytoplasm [PMID 35326384, 27501195]
- ricT (BSU_00320): control of RNase Y activity, see Targets of the Y complex
   product: subunit of the regulatory iron-sulfur containing ricA-ricF-ricT complex
   reaction: the ricA-ricF-ricT complex acts as specificity factor for RNase Y-dependent processing of polycistronic mRNAs, see Targets of the Y complex [PMID 29794222]; the ricA-ricF-ricT complex stimulates spo0A phosphorylation in the phosphorelay [PMID 27501195]
   cofactors: two 4Fe-4S clusters (fully co-ordinates one cluster and contributes to the co-ordination of the second (with ricA and ricF)) [PMID 31530674, 28295778]
   localization: cytoplasm [PMID 35326384, 27501195]; cell membrane [PMID 35326384]; cell periphery, depending on RNase Y [PMID 29794222]
- rnpM (BSU_16610): control of tRNA maturation
   product: modulator of RNase P
   reaction: binds to the RNA component (rnpB) of RNase P to limit its activity [PMID 38050972]
   kinetics: KD (rnpM-rnpB interaction): 460 pM [PMID 38050972]
- ydcI (BSU_04780): unknown
   modification: phosphorylated on Arg-473 [PMID 22517742]
- ypdQ (BSU_21990): unknown
- ypeP (BSU_21970): unknown
- yrrK (BSU_27390): 16S rRNA maturation
   product: putative RNase

Parent categories: Information processing

Sub-categories: Transcription; RNA chaperones; RNases; DEAD-box RNA helicases
